SynGO synapse annotation of Slc17a8
GO-CAM causal activity model. Organism: Mus musculus.
Rationale: Figure 2k: immunogold EM of mouse DRG neurons showed VGLUT3 localized at the membranes of synaptic vesicles. Based on the known transmembrane topology of this protein, "integral component of ... membrane" term was selected.. Experimental description: mice were used for all experiments. "Sixteen TAFA4Venus heterozygous (±) knock in mice", "Twelve 3-week-old GINIP mice", Six CD1 mice (n = 3 for LM; n = 3 for EM), as control animals to verify peptidergic and non-peptidergic marker expression in genetically unmodified animals.

Annotated activities:
1. activity of Slc17a8 [electron microscopy, immunodetection assay: PMID 32306148]
   occurs in: synaptic vesicle membrane (part of glutamatergic synapse (part of dorsal root ganglion)) [PMID 32306148]

Gene products: Slc17a8